Pathway: phospholipid metabolism
Organism: Prochlorococcus marinus subsp. pastoris (strain CCMP1986 / NIES-2087 / MED4)

Class: Lipid metabolism

Member: Phosphate acyltransferase, gene plsX (PMM0135), UniProt Q7V3E1, EC 2.3.1.274
  a fatty acyl-[ACP] + phosphate = an acyl phosphate + holo-[ACP] [RHEA:42292]
  Location: Cytoplasm
Member: Glycerol-3-phosphate acyltransferase, gene plsY (PMM1327), UniProt Q7V0D9, EC 2.3.1.275
  an acyl phosphate + sn-glycerol 3-phosphate = a 1-acyl-sn-glycero-3-phosphate + phosphate [RHEA:34075]
  Location: Cell inner membrane; Multi-pass membrane protein
  Function: Catalyzes the transfer of an acyl group from acyl-phosphate (acyl-PO(4)) to glycerol-3-phosphate (G3P) to form lysophosphatidic acid (LPA). This enzyme utilizes acyl-phosphate as fatty acyl donor, but not acyl-CoA or acyl-ACP.
  Evidence for the pathway: by sequence model
